Candidate Homo sapiens genes, from OCR of the figure and alias matching: PCNA, RAD51, SRS2, RAD18, RMI1

Caption: A detailed model of the Rad5-mediate template switch pathway, assuming gap filling dependent on a subset of HR functions after the replication fork has passed. First, Siz1-dependent, SUMOylated PCNA stimulates Srs2 helicase to disrupt Rad51 filaments that have initiated D-loop formation. The role of Rad51 and other HR proteins still needs to be defined; they may rejoin and support downstream events in a remodeled complex. Depending on Rad18, PCNA is polyubiquitinated by Rad5-Mms2-Ubc13 (see ), which, in an unknown way, promotes gap filling by DNA synthesis. (SUMOylation and polyubiquitination do not have to occur sequentially but may persist simultaneously on different subunits of the PCNA trimer.) The resulting hemicatenane structure is resolved by Sgs1-Top3-Rmi1 helicase, itself dependent on SUMOylation by Ubc9-Mms21. (Based on data from
Paper: Replicating Damaged DNA in Eukaryotes. Nimrat Chatterjee, et al. Cold Spring Harb Perspect Biol. 2013 Dec;5(12):a019836. PMC3839612, F5
Pathway figure: A detailed model of the Rad5-mediate template switch pathway, assuming gap filling dependent on a subset of HR functions after the replication fork has passed
